Organism: Homo sapiens

Regulation collected from pathway and interaction resources:
AR (Androgen receptor) regulates transcription of [this gene product] [HTRIdb; PMID 20610535]
hsa-miR-373-3p targets the mRNA of [this gene product] [miRecords; PMID 15685193]

Intercellular roles and location: intracellular, receptor, transmembrane

Target: CMTM4
Identifier: Q8IZR5
Protein name: CKLF-like MARVEL transmembrane domain-containing protein 4